Organism: Bordetella petrii (strain ATCC BAA-461 / DSM 12804 / CCUG 43448 / CIP 107267 / Se-1111R)

Sub-pathway: orotate from (S)-dihydroorotate (quinone route)
Step 1 of 1: Dihydroorotate dehydrogenase (quinone), gene pyrD (Bpet0931), UniProt A9I8M0, EC 1.3.5.2
  (S)-dihydroorotate + a quinone = orotate + a quinol [RHEA:30187]
  Cofactors: FMN
  Location: Cell membrane; Peripheral membrane protein
  Evidence for the pathway: by sequence model

Sub-pathway: UMP from orotate
Step 1 of 2: Orotate phosphoribosyltransferase, gene pyrE (Bpet0423), UniProt A9I0G7, EC 2.4.2.10
  orotidine 5'-phosphate + diphosphate = orotate + 5-phospho-alpha-D-ribose 1-diphosphate [RHEA:10380]
  Cofactors: Mg(2+)
  Evidence for the pathway: by sequence model
Step 2 of 2: Orotidine 5'-phosphate decarboxylase, gene pyrF (Bpet3952), UniProt A9I6E7, EC 4.1.1.23
  orotidine 5'-phosphate + H(+) = UMP + CO2 [RHEA:11596]
  Evidence for the pathway: by sequence model

Pathway: UMP biosynthesis via de novo pathway (pyrimidine metabolism) in Bordetella petrii (strain ATCC BAA-461 / DSM 12804 / CCUG 43448 / CIP 107267 / Se-1111R).
